OR6K6 (olfactory receptor, family 6, subfamily K, member 6)
Signalling relations curated in SPIKE. Organism: Homo sapiens.

- Member of: Olfactory receptors-F6 (family)